Reaction: 4-isopropylbenzoate:oxygen 2,3-oxidoreductase
KEGG reaction R05247

## Equation
p-Cumate + Oxygen + NADH + H+ <=> cis-2,3-Dihydroxy-2,3-dihydro-p-cumate + NAD+

## Compounds
* NAD+ (C00003, C21H28N7O14P2)
* NADH (C00004, C21H29N7O14P2)
* Oxygen (C00007, O2)
* H+ (C00080, H)
* p-Cumate (C06578, C10H12O2)
* cis-2,3-Dihydroxy-2,3-dihydro-p-cumate (C06579, C10H14O4)

## Substrate-product pairs
* NAD+ / NADH (RC00001)
* p-Cumate / cis-2,3-Dihydroxy-2,3-dihydro-p-cumate (RC00267)

## Pathways
* Xylene degradation (map00622)
* Metabolic pathways (map01100)
* Microbial metabolism in diverse environments (map01120)
* Degradation of aromatic compounds (map01220)

## Modules
* Cumate degradation, p-cumate => 2-oxopent-4-enoate + 2-methylpropanoate (M00539)

## Enzymes
* p-cumate 2,3-dioxygenase (EC 1.14.12.25)

## Orthologs
* p-cumate 2,3-dioxygenase subunit alpha (cmtAb, K10619)
* p-cumate 2,3-dioxygenase subunit beta (cmtAc, K16303)
* p-cumate 2,3-dioxygenase ferredoxin component (cmtAd, K16304)
* p-cumate 2,3-dioxygenase ferredoxin reductase component (cmtAa, K18227)

## Comment
* p-cumate 2,3-dioxygenase

## Cross-references
* RHEA: 42347
